Kareva2010 - Myeloid cells in tumour-immune interactions. (BioModels MODEL2001310001)

Myeloid cells in tumour-immune interactions.
Kareva I1, Berezovskaya F, Castillo-Chavez C.
Author information
Abstract

Despite highly developed specific immune responses, tumour cells often manage to escape recognition by the immune system, continuing to grow uncontrollably. Experimental work suggests that mature myeloid cells may be central to the activation of the specific immune response. Recognition and subsequent control of tumour growth by the cells of the specific immune response depend on the balance between immature (ImC) and mature (MmC) myeloid cells in the body. However, tumour cells produce cytokines that inhibit ImC maturation, altering the balance between ImC and MmC. Hence, the focus of this manuscript is on the study of the potential role of this inhibiting mechanism on tumour growth dynamics. A conceptual predator-prey type model that incorporates the dynamics and interactions of tumour cells, CD8(+) T cells, ImC and MmC is proposed in order to address the role of this mechanism. The prey (tumour) has a defence mechanism (blocking the maturation of ImC) that prevents the predator (immune system) from recognizing it. The model, a four-dimensional nonlinear system of ordinary differential equations, is reduced to a two-dimensional system using time-scale arguments that are tied to the maturation rate of ImC. Analysis shows that the model is capable of supporting biologically reasonable patterns of behaviour depending on the initial conditions. A range of parameters, where healing without external influences can occur, is identified both qualitatively and quantitatively.
Publication: Myeloid cells in tumour-immune interactions. | Kareva I, Berezovskaya F, Castillo-Chavez C | Journal of biological dynamics , 7/ 2010 , Volume 4 , Issue 4 , pages: 315-327 , PubMed ID: 22881128 | Mathematical, Computational Modeling Sciences Center, Arizona State University, P.O. Box 871904, Tempe, AZ 85287, USA. [e-mail removed] | Despite highly developed specific immune responses, tumour cells often manage to escape recognition by the immune system, continuing to grow uncontrollably. Experimental work suggests that mature myeloid cells may be central to the activation of the specific immune response. Recognition and subsequent control of tumour growth by the cells of the specific immune response depend on the balance between immature (ImC) and mature (MmC) myeloid cells in the body. However, tumour cells produce cytokines that inhibit ImC maturation, altering the balance between ImC and MmC. Hence, the focus of this manuscript is on the study of the potential role of this inhibiting mechanism on tumour growth dynamics. A conceptual predator-prey type model that incorporates the dynamics and interactions of tumour cells, CD8(+) T cells, ImC and MmC is proposed in order to address the role of this mechanism. The prey (tumour) has a defence mechanism (blocking the maturation of ImC) that prevents the predator (immune system) from recognizing it. The model, a four-dimensional nonlinear system of ordinary differential equations, is reduced to a two-dimensional system using time-scale arguments that are tied to the maturation rate of ImC. Analysis shows that the model is capable of supporting biologically reasonable patterns of behaviour depending on the initial conditions. A range of parameters, where healing without external influences can occur, is identified both qualitatively and quantitatively.

Format: SBML (L2V4)

Annotations: isDescribedBy (1 statement); PubMed 22881128; hasTaxon (1 statement); Taxonomy Homo sapiens; hasProperty (1 statement); Mathematical Modelling Ontology Ordinary differential equation model